NADH pyrophosphatase (NPY1, YGL067W, UniProt P53164)

Organism: Saccharomyces cerevisiae S288C
EC: 3.6.1.-, 3.6.1.22
Location: Cytoplasmic
General function: Involved in hydrolase activity
Specific function: NAD(+) + H(2)O = AMP + NMN

Reactions
NAD + water => Adenosine monophosphate + Nicotinamide ribotide + hydron

Pathways
Nicotinate and nicotinamide metabolism (ec00760)

Metabolites
Adenosine monophosphate; NAD; Nicotinamide ribotide; NAD(+); hydron; water

Gene Ontology
Function: hydrolase activity; catalytic activity; binding; ion binding; cation binding; metal ion binding

References
PMID 9169869, PMID 10873676, PMID 14562106